MNXR157146: Exchange of ThrIleArg

Reaction: Threonyl-Isoleucyl-Arginine (MNXM744912) [side 1] = Threonyl-Isoleucyl-Arginine (MNXM744912) [side 2]
Mass and charge balanced. Transport between compartments.

The same reaction in each source database:
- BiGG EX_thrilearg_e (Exchange of ThrIleArg): Threonyl-Isoleucyl-Arginine [model boundary] = Threonyl-Isoleucyl-Arginine [extracellular]
